Pathway figure: Kynurenine Pathway Metabolites as Potential Clinical Biomarkers in Coronary Artery Disease
Paper: Kynurenine Pathway Metabolites as Potential Clinical Biomarkers in Coronary Artery Disease. Renáta Gáspár, et al. Front Immunol. 2021;12:768560. PMC8861075, F1
Candidate Homo sapiens genes, from OCR of the figure and alias matching: KMO, IDO2, IDO1, ACMSD, QPRT

Caption: Schematic overview of the kynurenine pathway. Enzymes are indicated in italics. AA, anthranilic acid; ACMSD, aminocarboxymuconate-semialdehyde-decarboxylase; AMO, anthranilate 3-monooxygenase; 3-HAA, 3-hydroxyanthranilic acid; 3-HAO, 3-hydroxyanthranilate 3,4-dioxygenase; 3-HK, 3-hydroxykynurenine; IDO1 and or, IDO2, indoleamine 2,3-dioxygenase-1 and -2; KATs, kynurenine aminotransferase enzymes; KMO, kynurenine monooxygenase; KYN, kynurenine; KYNA, kynurenic acid; NAM, nicotinamide adenine mononucleotide; PA, picolinic acid; QA, quinolinic acid; QPRT, quinolinate phosphoribosyltransferase; TDO, tryptophan-2,3-dioxygenase; Trp, Tryptophan; XA, xanthurenic acid.
